MNXR168530: reaction in the MetaNetX namespace

Reaction: N-(acetyl)-sphing-4-enine + a 1,2-diacyl-sn-glycero-3-phosphocholine = a 1-acyl-sn-glycero-3-phosphocholine + 1-O-acyl-N-(acetyl)-sphing-4-enine
Not balanced or not checked.
Compounds:
- N-(acetyl)-sphing-4-enine (MNXM1107513; chebi:46979), C20H39NO3, charge 0, SMILES CCCCCCCCCCCCC/C=C/[C@@H](O)[C@H](CO)NC(C)=O
- a 1,2-diacyl-sn-glycero-3-phosphocholine (MNXM1364390; chebi:57643), C10H18NO8P*2, charge 0, SMILES [*]C(=O)OC[C@H](COP(=O)([O-])OCC[N+](C)(C)C)OC([*])=O
- a 1-acyl-sn-glycero-3-phosphocholine (MNXM1108002; chebi:58168), C9H19NO7P*, charge 0, SMILES [*]C(=O)OC[C@@H](O)COP(=O)([O-])OCC[N+](C)(C)C
- 1-O-acyl-N-(acetyl)-sphing-4-enine (MNXM150100; chebi:84483), C21H38NO4*, charge 0, SMILES [*]C(=O)OC[C@H](NC(C)=O)[C@H](O)/C=C/CCCCCCCCCCCCC

The same reaction in each source database:
- Rhea 44508: N-(acetyl)-sphing-4-enine + a 1,2-diacyl-sn-glycero-3-phosphocholine = 1-O-acyl-N-(acetyl)-sphing-4-enine + a 1-acyl-sn-glycero-3-phosphocholine
